Text mining of the figure suggests these Homo sapiens genes: MTHFD1, TYMS, DHFR

Caption: The de novo thymidylate synthesis pathway as a nuclear multienzyme complex at sites of DNA replication. THF, tetrahydrofolate; DHF, dihydrofolate; MTHFD1, Methylenetetrahydrofolate Dehydrogenase; SHMT1, Cytoplasmic Serine Hydroxymethyltransferase; TYMS, Thymidylate Synthase; DHFR, Dihydrofolate Reductase; dUMP, deoxyuridine monophosphate; dUTP, deoxyuridine triphosphate; dTMP, thymidine monophosphate; dTTP, thymidine triphosphate.
Paper: MTHFD1 Regulates Nuclear de novo Thymidylate Biosynthesis and Genome Stability. Martha S. Field, et al. Biochimie. ;126:27-30. PMC4899284, F2
Pathway figure: The de novo thymidylate synthesis pathway as a nuclear multienzyme complex at sites of DNA replication
